Peroxisomal Peroxin (Pex)11/25/27 (Pex11/25/27) Superfamily (Transporter Classification Database)

Pex11 of yeast has been shown to be a pore-forming protein (see TC# 1.A.101). It is homologous and similar in size to Pex25 and Pex27. All three proteins are constituents of the Peroxisomal Protein Importer (PPI) Family (see TC# 3.A.20.1.5).
1.A.101 - The Peroxisomal Pore-forming Pex11 (Pex11) Family